MNXR171225: reaction in the MetaNetX namespace

Reaction: H(+) + H2O2 + vanillate = O2 + vanillin + H2O
Mass and charge balanced.
Compounds:
- H(+) (MNXM1; mnx:PROTON), H, charge 1, SMILES [H+]
- H2O2 (MNXM732620; chebi:16240), H2O2, charge 0, SMILES [H]OO[H]
- vanillate (MNXM982; chebi:16632), C8H7O4, charge -1, SMILES COC1=C(O)C=CC(C(=O)[O-])=C1
- O2 (MNXM735438; chebi:15379), O2, charge 0, SMILES O=O
- vanillin (MNXM754; chebi:18346), C8H8O3, charge 0, SMILES COC1=CC(C=O)=CC=C1O
- H2O (WATER; mnx:WATER), H2O, charge 0, SMILES [H]O[H]

The same reaction in each source database:
- Rhea 58972: vanillin + O2 + H2O = vanillate + H2O2 + H(+)
